SynGO synapse annotation of Cacng8
GO-CAM causal activity model. Organism: Mus musculus.
Rationale: Figure 4, S5: STED super-resolution microscopy of hippocampal neurons stained for SynDIG4 (PRRT1), TARP-γ8 (CACNG8) and Homer (HOMER1) showed localization of CACNG8 to postsynaptic densities. Based on the known transmembrane topology of this protein, "integral component of ... membrane" term was selected.. Experimental description: M&M: "Primary neuronal culture - Hippocampi were dissected from E18 wildtype mice ..." antibody: "Anti-TARP-γ8 (AB_2572272, rabbit, Frontier Institute, Ishikari-shi, Japan) was used for immunocytochemistry at 1:100."
Gene products: Cacng8

Annotated activities:
1. activity of Cacng8 [PMID 36429079]
   occurs in: postsynaptic density membrane (part of glutamatergic synapse (part of hippocampal formation)) [PMID 36429079]